10-decarbamoylmitomycin C
Homo sapiens, Comparative Toxicogenomics Database, MeSH C067795

10-decarbamoylmitomycin C results in decreased phosphorylation of protein:
- JAK1, JAK2, MAPK1, MAPK3, PTPN11, PTPN6, STAT3, STAT6, TYK2 (PMID 38642817)

10-decarbamoylmitomycin C results in decreased expression of protein:
- NRAS, RAB18, RALA, RAP2C (PMID 38642817)
- CHEK1 (PMID 17530733)

10-decarbamoylmitomycin C results in increased activity of protein:
- CASP3, CASP9 (PMID 17530733)

10-decarbamoylmitomycin C results in decreased expression of mRNA:
- CHEK1 (PMID 20536192)

10-decarbamoylmitomycin C results in increased phosphorylation of protein:
- SRC (PMID 38642817)

10-decarbamoylmitomycin C results in increased stability of protein:
- TP53 (PMID 20536192)

Interactions in context:
- [10-decarbamoylmitomycin C results in increased stability of TP53 protein] which results in increased expression of CDKN1A mRNA (PMID 20536192)
- 10-decarbamoylmitomycin C results in decreased expression of and results in decreased stability of CHEK1 protein (PMID 20536192)
- carbobenzoxy-leucyl-leucyl-norvalinal inhibits the reaction [10-decarbamoylmitomycin C results in decreased expression of CHEK1 protein] (PMID 20536192)
- CHEK1 protein affects the susceptibility to 10-decarbamoylmitomycin C (PMID 20536192)

Effects on cell and tissue processes:
- 10-decarbamoylmitomycin C results in increased apoptotic process, in Cell Line, Tumor (PMID 17530733)
